Organism: Agrobacterium fabrum (strain C58 / ATCC 33970) (Agrobacterium tumefaciens (strain C58))

Sub-pathway: dimethylallyl diphosphate from (2E)-4-hydroxy-3-methylbutenyl diphosphate
Step 1 of 1: 4-hydroxy-3-methylbut-2-enyl diphosphate reductase, gene ispH (Atu0774), UniProt P58673, EC 1.17.7.4
  isopentenyl diphosphate + 2 oxidized [2Fe-2S]-[ferredoxin] + H2O = (2E)-4-hydroxy-3-methylbut-2-enyl diphosphate + 2 reduced [2Fe-2S]-[ferredoxin] + 2 H(+) [RHEA:24488]
  dimethylallyl diphosphate + 2 oxidized [2Fe-2S]-[ferredoxin] + H2O = (2E)-4-hydroxy-3-methylbut-2-enyl diphosphate + 2 reduced [2Fe-2S]-[ferredoxin] + 2 H(+) [RHEA:24825]
  Cofactors: [4Fe-4S] cluster
  Function: Catalyzes the conversion of 1-hydroxy-2-methyl-2-(E)-butenyl 4-diphosphate (HMBPP) into a mixture of isopentenyl diphosphate (IPP) and dimethylallyl diphosphate (DMAPP). Acts in the terminal step of the DOXP/MEP pathway for isoprenoid precursor biosynthesis.
  Evidence for the pathway: by sequence model

Pathway: dimethylallyl diphosphate biosynthesis (isoprenoid biosynthesis) in Agrobacterium fabrum (strain C58 / ATCC 33970) (Agrobacterium tumefaciens (strain C58)).
